# hsa-miR-331-3p

Organism: Homo sapiens
Source: DIANA-TarBase

Experimentally supported targets (80):
- AARS1 (alanyl-tRNA synthetase 1)
- ADCY8 (adenylate cyclase 8)
- ADD1 (adducin 1)
- AFAP1 (actin filament associated protein 1)
- ANXA11 (annexin A11)
- ANXA7 (annexin A7)
- AP2A1 (adaptor related protein complex 2 subunit alpha 1)
- APLP2 (amyloid beta precursor like protein 2)
- APPL2 (adaptor protein, phosphotyrosine interacting with PH domain and leucine zipper 2)
- ARHGAP12 (Rho GTPase activating protein 12)
- ARL8A (ARF like GTPase 8A)
- ATF3 (activating transcription factor 3)
- ATF4 (activating transcription factor 4)
- B4GALT5 (beta-1,4-galactosyltransferase 5)
- CD151 (CD151 molecule (Raph blood group))
- CD248 (CD248 molecule)
- CDK6 (cyclin dependent kinase 6)
- COL1A2 (collagen type I alpha 2 chain)
- COL6A2 (collagen type VI alpha 2 chain)
- COTL1 (coactosin like F-actin binding protein 1)
- CREBRF (CREB3 regulatory factor)
- DDIT4 (DNA damage inducible transcript 4)
- DENND5B (DENN domain containing 5B)
- ENSG00000182217
- EPHA7 (EPH receptor A7)
- ETS1 (ETS proto-oncogene 1, transcription factor)
- ETV3 (ETS variant transcription factor 3)
- FAM168B (family with sequence similarity 168 member B)
- FOS (Fos proto-oncogene, AP-1 transcription factor subunit)
- FSTL1 (follistatin like 1)
- GNPNAT1 (glucosamine-phosphate N-acetyltransferase 1)
- GRSF1 (G-rich RNA sequence binding factor 1)
- GTF3C4 (general transcription factor IIIC subunit 4)
- HCFC1 (host cell factor C1)
- HNRNPM (heterogeneous nuclear ribonucleoprotein M)
- IER5 (immediate early response 5)
- IPO7 (importin 7)
- MKNK2 (MAPK interacting serine/threonine kinase 2)
- MNT (MAX network transcriptional repressor)
- MYDGF (myeloid derived growth factor)
- NUFIP2 (nuclear FMR1 interacting protein 2)
- OASL (2'-5'-oligoadenylate synthetase like)
- OLFML2B (olfactomedin like 2B)
- PABPN1 (poly(A) binding protein nuclear 1)
- PGAM1 (phosphoglycerate mutase 1)
- PHC3 (polyhomeotic homolog 3)
- PHF5A (PHD finger protein 5A)
- PHGDH (phosphoglycerate dehydrogenase)
- PLA2G4F (phospholipase A2 group IVF)
- PLXNB2 (plexin B2)
- POLDIP3 (DNA polymerase delta interacting protein 3)
- PPP1R15A (protein phosphatase 1 regulatory subunit 15A)
- PTP4A2 (protein tyrosine phosphatase 4A2)
- RAB3B (RAB3B, member RAS oncogene family)
- RALA (RAS like proto-oncogene A)
- RANBP2 (RAN binding protein 2)
- RAPGEF2 (Rap guanine nucleotide exchange factor 2)
- RNF146 (ring finger protein 146)
- RPL29 (ribosomal protein L29)
- RPS12 (ribosomal protein S12)
- RPS2 (ribosomal protein S2)
- RPS4Y1 (ribosomal protein S4 Y-linked 1)
- SFPQ (splicing factor proline and glutamine rich)
- SLC25A4 (solute carrier family 25 member 4)
- SNX18 (sorting nexin 18)
- SOD2 (superoxide dismutase 2)
- SP1 (Sp1 transcription factor)
- SPTBN1 (spectrin beta, non-erythrocytic 1)
- SRGAP1 (SLIT-ROBO Rho GTPase activating protein 1)
- SYNE3 (spectrin repeat containing nuclear envelope family member 3)
- TCP1 (t-complex 1)
- TMF1 (TATA element modulatory factor 1)
- UBA1 (ubiquitin like modifier activating enzyme 1)
- UBE2Q2 (ubiquitin conjugating enzyme E2 Q2)
- VPS11 (VPS11 core subunit of CORVET and HOPS complexes)
- ZBTB38 (zinc finger and BTB domain containing 38)
- ZBTB7A (zinc finger and BTB domain containing 7A)
- ZKSCAN5 (zinc finger with KRAB and SCAN domains 5)
- ZNF281 (zinc finger protein 281)
- ZNF503 (zinc finger protein 503)
